# GmuR regulon

Organism: Bacillus amyloliquefaciens FZB42
Source: RegPrecise 3
Regulator type: Transcription factor
Regulation mode: repressor
Size: 7 genes in 1 operons
Method: comparative genomics reconstruction; positions are relative to the first gene's start codon

Regulated operons:
Operon gmuB-gmuA-gmuC-gmuD-gmuE-gmuF-gmuG
  Site: TAAAAGTATAGACATTTA at -78 (score 6.9)
  gmuB (RBAM_035870): Glucomannan-related PTS system, IIB component (EC 2.7.1.69)
  gmuA (RBAM_035880): Glucomannan-related PTS system, IIA component (EC 2.7.1.69)
  gmuC (RBAM_035890): Glucomannan-related PTS system, IIC component (EC 2.7.1.69)
  gmuD (RBAM_035900): 6-phospho-beta-glucosidase
  gmuE (RBAM_035910): Predicted mannokinase (EC 2.7.1.7)
  gmuF (RBAM_035920): Mannose-6-phosphate isomerase (EC 5.3.1.8)
  gmuG (RBAM_035930): Mannan endo-1,4-beta-mannosidase precursor (EC 3.2.1.78)

Biological process: Glucomannan utilization
Regulator family: GntR/Others
Regulator locus tag: RBAM_006170
Regulog: GmuR - Bacillales
